Type: synthetic organic

Targets:
histone deacetylase 1 [HDAC1] (inhibitor, inhibition; pIC50 6.7; human)
histone deacetylase 3 [HDAC3] (inhibitor, inhibition; pIC50 6.8; human)
histone deacetylase 6 [HDAC6] (inhibitor, inhibition; pIC50 7.3; human)
WEE1 G2 checkpoint kinase [WEE1] (inhibitor, inhibition; pIC50 8.9; human)

Ligand: compound 23f [Zhang et al., 2025]